MNXR161614: Phospholipid: diacylglycerol acyltransferase (14:0/20:5(5Z,8Z,11Z,14Z,17Z)/22:6(4Z,7Z,10Z,13Z,16Z,19Z))

Reaction: 1,2-Diacyl-sn-glycerol(14:0/20:5(5Z,8Z,11Z,14Z,17Z)) (MNXM1091508) + Phosphatidylcholine(16:1(9Z)/22:6(4Z,7Z,10Z,13Z,16Z,19Z)) (MNXM1093746) = 1-16:1(9Z)-2-lysophosphatidylcholine (MNXM1091650) + Triacylglycerol (14:0/20:5(5Z,8Z,11Z,14Z,17Z)/22:6(4Z,7Z,10Z,13Z,16Z,19Z)) (MNXM1094170)
Not balanced or not checked.
Compounds:
- 1,2-Diacyl-sn-glycerol(14:0/20:5(5Z,8Z,11Z,14Z,17Z)) (MNXM1091508; biggM:12dgr140205n3)
- Phosphatidylcholine(16:1(9Z)/22:6(4Z,7Z,10Z,13Z,16Z,19Z)) (MNXM1093746; biggM:pc1619Z226n3)
- 1-16:1(9Z)-2-lysophosphatidylcholine (MNXM1091650; biggM:1agpc161)
- Triacylglycerol (14:0/20:5(5Z,8Z,11Z,14Z,17Z)/22:6(4Z,7Z,10Z,13Z,16Z,19Z)) (MNXM1094170; biggM:tag140205n3226n3)

The same reaction in each source database:
- BiGG PLDAGAT_MYRS_EPA_DHA_PC_3_c (Phospholipid: diacylglycerol acyltransferase (14:0/20:5(5Z,8Z,11Z,14Z,17Z)/22:6(4Z,7Z,10Z,13Z,16Z,19Z))): 1-16:1(9Z)-2-lysophosphatidylcholine + Triacylglycerol (14:0/20:5(5Z,8Z,11Z,14Z,17Z)/22:6(4Z,7Z,10Z,13Z,16Z,19Z)) = 1,2-Diacyl-sn-glycerol(14:0/20:5(5Z,8Z,11Z,14Z,17Z)) + Phosphatidylcholine(16:1(9Z)/22:6(4Z,7Z,10Z,13Z,16Z,19Z))
